cytochrome P450 family 619
KEGG ortholog K21293
Symbol: CYP619
